Reaction: CDP-choline (MNXM1103046) + 1-Alkyl-2-acyl-glycerol (MNXM744251) = CMP (MNXM1103302) + H(+) (MNXM1) + Plasmanylcholine (MNXM744226)
Mass and charge balanced.
Compounds:
- CDP-choline (MNXM1103046; chebi:58779), C14H25N4O11P2, charge -1, SMILES C[N+](C)(C)CCOP(=O)([O-])OP(=O)([O-])OC[C@H]1O[C@@H](N2C=CC(N)=NC2=O)[C@H](O)[C@@H]1O
- 1-Alkyl-2-acyl-glycerol (MNXM744251; seedM:cpd36538), C5H8O4*2, charge 0, SMILES [*]COC[C@H](CO)OC([*])=O
- CMP (MNXM1103302; chebi:60377), C9H12N3O8P, charge -2, SMILES NC1=NC(=O)N([C@@H]2O[C@H](COP(=O)([O-])[O-])[C@@H](O)[C@H]2O)C=C1
- H(+) (MNXM1; mnx:PROTON), H, charge 1, SMILES [H+]
- Plasmanylcholine (MNXM744226; seedM:cpd36411), C10H20NO7P*2, charge 0, SMILES [*]COC[C@H](COP(=O)([O-])OCC[N+](C)(C)C)OC([*])=O

The same reaction in each source database:
- ModelSEED: CDPcholine + 1-Alkyl-2-acyl-glycerol = CMP + H+ + Plasmanylcholine

Names: diacylglycerol cholinephosphotransferase
EC numbers: 2.7.8.2 (diacylglycerol cholinephosphotransferase)
Source identifiers: ModelSEED rxn42673
MetaNetX MNXR184744
